ALOX15: innate immunity interactions
Curated in InnateDB. Organism: Homo sapiens.

- ALOX15 physically interacts with STAT6 (physical interaction; ALOX15 dna). affinity chromatography technology, epithelial cell, lung adenocarcinoma cell line, PMID 11509556; chromatin immunoprecipitation assays, epithelial cell, lung adenocarcinoma cell line, PMID 11509556